Organism: Homo sapiens
Source: CORUM
Cell line: HEK 293T cells
Purification: coimmunoprecipitation
Reference: PMID 11387328

Subunits (2):
- CALCRL (calcitonin receptor like receptor): Calcitonin gene-related peptide type 1 receptor
- RAMP3 (receptor activity modifying protein 3): Receptor activity-modifying protein 3

Complex: CALCRL-RAMP3 complex
The results demonstrate that RAMP2 and RAMP3 and not only RAMP1 can promote the full maturation of CRLR, leading to its terminal glycosylation, and only the fully processed receptors were found to bind AM (adrenomedullin) and CGRP (calcitonin gene-related peptide).
Synonyms: CRLR-RAMP3 complex
Functions: plasma membrane; G protein-coupled receptor signaling pathway
